CHCHD10
Organism: Homo sapiens

Complexes listed under this subunit:
- CHCHD10 x6 [PDB; PDB:9oys, PDB:9oyq, PDB:9oyo, PDB:9cww, PDB:9oyw]